Reaction class: C1a-C2a:*-*:C2c-C2c; C1b-C1x:O2b+*-*+C1y:C2b-C2x; C2b-C1y:*-C1x:C1b+C2c-C1x+C2c; C2b-C2x:*-*:C1b+C2c-C1x+C2y; C2c-C2y:*-*:C1a+C1b+C2b-C1a+C1x+C2x
KEGG reaction class RC02771 (atom-type changes at the reaction centre, the different atoms and the matched atoms)

[Substrate-product pairs]
* Geranyl diphosphate / (S)-Limonene
* Geranyl diphosphate / (R)-Limonene
* trans,trans-Farnesyl diphosphate / (S)-beta-Bisabolene

[Reactions]
* Geranyl diphosphate <=> (S)-Limonene + Diphosphate (R02013)
* Geranyl diphosphate <=> (R)-Limonene + Diphosphate (R06120)
* trans,trans-Farnesyl diphosphate <=> (S)-beta-Bisabolene + Diphosphate (R09623)

[Pathways]
* Monoterpenoid biosynthesis (rn00902)
* Sesquiterpenoid and triterpenoid biosynthesis (rn00909)
* Metabolic pathways (rn01100)
* Biosynthesis of secondary metabolites (rn01110)

[Orthologs]
* (4S)-limonene synthase [EC:4.2.3.16] (K15088)
* (R)-limonene synthase [EC:4.2.3.20] (K15096)
* (S)-beta-bisabolene synthase [EC:4.2.3.55] (K15794)
* (-)-camphene/tricyclene/(4S)-limonene/myrcene synthase [EC:4.2.3.117 4.2.3.105 4.2.3.16 4.2.3.15] (K21925)
* (+)-alpha-terpineol/(4S)-limonene synthase [EC:4.2.3.112 4.2.3.16] (K21926)
